Organism: Homo sapiens
Category: Metabolic

## Proteins
Cytochrome P450 3A4 (CYP3A4, P08684)

## Compounds and other labels in the diagram
Carteolol; Liver

## Description
Metabolites of Carteolol are predicted with biotransformer.

## References
PMID 35536252, PMID 11181494, PMID 3460094, PMID 3267210

Pathway: Carteolol Predicted Metabolism Pathway (SMP0174572, PW176247)